SBK2: pathway-derived functional interactions
Reactome functional interaction network. Organism: Homo sapiens.

- SBK2 is acted on by [expression control] MYC.